The Tachyplesin (Tachyplesin) Family (TC 1.C.34)
================================================

Transporter Classification Database family. Class 1: Channels/Pores; subclass 1.C: Pore-Forming Toxins (Proteins and Peptides).

The tachyplesins are β-structured protegrin-like molecules that are produced in horseshoe crab hemocytes. They are found in hemocyte S-granules and are active against Gram-negative and Gram-positive bacteria, fungi and enveloped viruses such as HIV. They form transient anion-selective pores in phospholipid bilayers in a process that is facilitated by the application of a cis-negative membrane potential. They are cross linked by disulfide bridges. Tachyplesin I is a cyclic β-sheet antimicrobial.

It can both form pores and translocate across acidic phospholipid membranes. It shows high affinity for lipopolysaccharides (LPS) from Gram-negative bacteria (300x higher affinity than for acidic phospholipids). Linear tachyplesin analogues do not show this preferential affinity for LPS suggesting that the cyclic properties are important for macromolecular recognition and the biological activities (Hirakura et al., 2002).

The generalized reaction catalyzed by tachyplesins is:

Small molecules (in) Small molecules (out)